Mycothiol
KEGG glycan G11174
Also called: (GlcN)1 (acyl)1 (myo-Ino)1

Properties
* Composition: (GlcN)1 (acyl)1 (myo-Ino)1

Comment
* acyl:acetyl-L-cystein linked by amidebond [PMID:12809551]
* Same as: C06717

Cross-references
* GlyTouCan: G94923PG
* JCGGDB: JCGG-STR025316

References
* Vogt RN et al. The metabolism of nitrosothiols in the Mycobacteria: identification and characterization of S-nitrosomycothiol reductase. Biochem J 374:657-66 (2003) PMID:12809551
